Pathway figure: Proposed effects of rHMGB1 on cardiomyocyte hypertrophy
Paper: Recombinant high-mobility group box 1 induces cardiomyocyte hypertrophy by regulating the 14-3-3η, PI3K and nuclear factor of activated T cells signaling pathways. Feifei Su, et al. Mol Med Rep. 2021 Mar;23(3):214. PMC7845624, Figure 6
Candidate Homo sapiens genes, from OCR of the figure and alias matching: HMGB1, AKT2, AKT3, AKT1, NFATC4

Caption: Proposed effects of rHMGB1 on cardiomyocyte hypertrophy. rHMGB1 may induce cardiomyocyte hypertrophy by regulating the 14-3-3/PI3K/Akt/NFAT3 signaling pathway. The red solid arrows and the solid T-shaped lines indicate the stimulatory and inhibitory effects, respectively. The dashed line indicates the probable effect. rHMGB1, recombinant high-mobility group box 1; NFAT3, nuclear factor of activated T cells 3.
